We have also ruled out the possibility of electrophilic palladation mechanism
PMC2613486
